Dnd1 (MGI:MGI:2447763)
Organism: Mus musculus
Type: Gene Ontology causal activity model

Annotated activities:
- Dnd1 acts causally upstream of or within germ cell development (occurs in reproductive system; results in development of germ cell) [PMID 15902260]